TAX1BP1-AS1 (Homo sapiens): relations recorded in Comparative Toxicogenomics Database

TAX1BP1-AS1 is affected by methylisothiazolinone [PMID 31629900].